UMP biosynthesis via de novo pathway in Hamiltonella defensa subsp. Acyrthosiphon pisum (strain 5AT)

Class: Pyrimidine metabolism

Sub-pathway: (S)-dihydroorotate from bicarbonate
Step 2 of 3: Aspartate carbamoyltransferase catalytic subunit, gene pyrB (HDEF_1941), UniProt C4K7I6, EC 2.1.3.2
  carbamoyl phosphate + L-aspartate = N-carbamoyl-L-aspartate + phosphate + H(+) [RHEA:20013]
  Evidence for the pathway: by sequence model

Sub-pathway: orotate from (S)-dihydroorotate (quinone route)
Step 1 of 1: Dihydroorotate dehydrogenase (quinone), gene pyrD (HDEF_0655), UniProt C4K4A3, EC 1.3.5.2
  (S)-dihydroorotate + a quinone = orotate + a quinol [RHEA:30187]
  Cofactors: FMN
  Location: Cell membrane; Peripheral membrane protein
  Function: Catalyzes the conversion of dihydroorotate to orotate with quinone as electron acceptor.
  Evidence for the pathway: by sequence model

Sub-pathway: UMP from orotate
Step 1 of 2: Orotate phosphoribosyltransferase, gene pyrE (HDEF_0508), UniProt C4K3W9, EC 2.4.2.10
  orotidine 5'-phosphate + diphosphate = orotate + 5-phospho-alpha-D-ribose 1-diphosphate [RHEA:10380]
  Cofactors: Mg(2+)
  Function: Catalyzes the transfer of a ribosyl phosphate group from 5-phosphoribose 1-diphosphate to orotate, leading to the formation of orotidine monophosphate (OMP).
  Evidence for the pathway: by sequence model
